Reaction: H2O + Tyr-Ser-Ser <-> Tyrosine + Ser-Ser (SABIO-RK)

Ashbya gossypii: Xaa-Pro aminopeptidase (EC 3.4.11.9), AGOS_ACL028W (Q75CD7). Source: Structure of the human aminopeptidase XPNPEP3 and comparison of its in vitro activity with Icp55 orthologs: Insights into diverse cellular processes (PMID 28476889).
  - H2O + Tyr-Ser-Ser => Tyrosine + Ser-Ser; cofactor Mn2+; rate law Michaelis-Menten; recombinant; 55 °C; concentration(Tyr-Ser-Ser) 0.002 to 0.005 M, concentration(Mn2+) 0.001 M, Km(Tyr-Ser-Ser) 0.0007 ± 9e-05 M, kcat 1.51 ± 0.07 s^-1
Gibberella zeae: Xaa-Pro aminopeptidase (EC 3.4.11.9), FGRAMPH1_01T27409 (I1RY72). Source: Structure of the human aminopeptidase XPNPEP3 and comparison of its in vitro activity with Icp55 orthologs: Insights into diverse cellular processes (PMID 28476889).
  - Tyr-Ser-Ser + H2O => Tyrosine + Ser-Ser; cofactor Mn2+; rate law Michaelis-Menten; recombinant; 55 °C; Km(Tyr-Ser-Ser) 0.00048 ± 8e-05 M, concentration(Mn2+) 0.001 M, kcat 1.51 ± 0.07 s^-1, concentration(Tyr-Ser-Ser) 0.002 to 0.005 M
Homo sapiens: Xaa-Pro aminopeptidase (EC 3.4.11.9), XPNPEP3 (Q9NQH7). Source: Structure of the human aminopeptidase XPNPEP3 and comparison of its in vitro activity with Icp55 orthologs: Insights into diverse cellular processes (PMID 28476889).
  - H2O + Tyr-Ser-Ser => Tyrosine + Ser-Ser; cofactor Mn2+; rate law Michaelis-Menten; recombinant; 55 °C; kcat 8.2 ± 0.82 s^-1, concentration(Mn2+) 0.001 M, concentration(Tyr-Ser-Ser) 0.002 to 0.005 M, Km(Tyr-Ser-Ser) 0.00491 ± 0.00091 M